EC 3.1.1.7: acetylcholinesterase (BRENDA) (part 11 of 17)

BRENDA reference 709436
Organisms: Tetronarce californica
Protein: ache (P04058)
Inhibitors (-): 3,3'-[nonane-1,9-diylbis[(3S)-3-ethylazepane-1,3-diyl]]diphenol (binding by a bis-(-)-nor-meptazinol derivative disrupts the catalytic triad, structure analysis and molecular docking, overview)
Crystal structure: purified enzyme with bound bis-(-)-nor-meptazinol derivative 3,3'-[nonane-1,9-diylbis[(3S)-3-ethylazepane-1,3-diyl]]diphenol, trigonal crystals of the enzyme are soaked for 20 h at 4°C in 0.002 ml of 1 mM 5h dissolved in the crystallization solution containing 40% PEG 200 v/v, 150 mM MES, pH 7.4, by hanging drop procedure, X-ray diffraction structure determination and analysis at 2.7 A resolution
Names used: AChE

Kakinuma, Y.; Furihata, M.; Akiyama, T.; Arikawa, M.; Handa, T.; Katare, R.G.; Sato, T. Donepezil, an acetylcholinesterase inhibitor against Alzheimers dementia, promotes angiogenesis in an ischemic hindlimb model (2010), J. Mol. Cell. Cardiol., 48, 680-693.
Organisms: Homo sapiens, Mus musculus
Protein: male C57BL6/J mice [Mus musculus]
Natural substrates and products: acetylcholine + H2O -> acetate + choline (acetylcholine protects cardiomyocytes from prolonged hypoxia through activation of the PI3K/Akt/HIF-1alpha/VEGF pathway and that cardiomyocyte-derived VEGF promotes angiogenesis in a paracrine fashion) [Mus musculus, Homo sapiens]
Substrates and products: acetylcholine + H2O -> acetate + choline [Mus musculus, Homo sapiens]
Inhibitors (-): donepezil (besides inhibiting the acetylcholinesterase donepezil can act as a therapeutic tool to accelerate angiogenesis in cardiovascular disease patients, overview) [Homo sapiens]; donepezil (donepezil concomitantly elevates VEGF expression in intracardiac endothelial cells of wild-type and alpha7 KO mice and further increases choline acetyltransferase protein expression, which is critical for acetylcholine synthesis in endothelial cells) [Mus musculus]
Source tissue: umbilical vein endothelial cell (HUVECs) [Homo sapiens]
Variants: donepezil accelerates angiogenesis even in alpha7 KO mice with hindlimb ischemia. alpha7 KO mice phenotype, overview [Mus musculus]
Names used: AChE [Mus musculus, Homo sapiens]

Lee, Y.K.; Yuk, D.Y.; Kim, T.I.; Kim, Y.H.; Kim, K.T.; Kim, K.H.; Lee, B.J.; Nam, S.Y.; Hong, J.T. Protective effect of the ethanol extract of Magnolia officinalis and 4-O-methylhonokiol on scopolamine-induced memory impairment and the inhibition of acetylcholinesterase activity (2009), J. Nat. Med., 63, 274-282.
Organisms: Mus musculus
Protein: male ICR mice
Natural substrates and products: acetylcholine + H2O -> acetate + choline
Activators (+): Scopolamine (induces and increase of AChE activity in the cortex and hippocampus of mice)
Inhibitors (-): 4-O-methylhonokiol (isolated from ethanol extract of Magnolia officinalis. 4-O-methylhonokiol also dose-dependently attenuates the scopolamine-induced increase of AChE activity in the cortex and hippocampus of mice); inhibitory effect on AChE of the ethanol extract of Magnolia officinalis, overview; tacrine
IC50: 0.000012 mM for 4-O-methylhonokiol (pH 7.4, 25°C); 0.000135 mM for tacrine (pH 7.4, 25°C)
Source tissue: brain; brain cortex; hippocampus
Names used: AChE

Serrano, M.A.; Pivatto, M.; Francisco, W.; Danuello, A.; Regasini, L.O.; Lopes, E.M.; Lopes, M.N.; Young, M.C.; Bolzani, V.S. Acetylcholinesterase inhibitory pyridine alkaloids of the leaves of Senna multijuga (2010), J. Nat. Prod., 73, 482-484.
Organisms: Electrophorus electricus
Natural substrates and products: acetylcholine + H2O -> acetate + choline
Substrates and products: activity detection using a capillary electrophoresis, EMMA, method, screening method development and optimization of experimental conditions, overview
Inhibitors (-): edrophonium (33.7% inhibition at 0.1 mM, competitive inhibition); eserine (20.1% inhibition at 0.1 mM); descending order of inhibitory potency is tacrine, edrophonium, neostigmine, eserine, pyridostigmine; neostigmine (31.1% inhibition at 0.1 mM); pyridostigmine (6.1% inhibition at 0.1 mM); tacrine (i.e. 9-amino-1,2,3,4-tetrahydroacridine hydrochloride, 54.2% inhibition at 0.1 mM, mixed-type inhibition)
Ki: inhibition mechanism analysis and kinetics, overview
Source tissue: commercial preparation
pH optimum: 8 (assay at)
Names used: AChE

Fawcett, W.P.; Aracava, Y.; Adler, M.; Pereira, E.F.; Albuquerque, E.X. Acute toxicity of organophosphorus compounds in guinea pigs is sex- and age-dependent and cannot be solely accounted for by acetylcholinesterase inhibition (2009), J. Pharmacol. Exp. Ther., 328, 516-524.
Organisms: Cavia porcellus
Protein: male and female Hartley guinea pigs
Inhibitors (-): acute toxicity of the nerve agents in guinea pigs is age- and sex-dependent and cannot be fully accounted for by the irreversible inhibition of AChE; O-isopropyl methylphosphonofluoridate (i.e. sarin, a nerve agent, leads to irrversible inhibition of AChE); O-pinacolyl methylphosphonofluoridate (i.e. soman, a nerve agent, leads to irrversible inhibition of AChE); S-[2-(diisopropylamino)ethyl]-O-ethylmethylphosphonothioate (i.e. VX, a nerve agent, leads to irrversible inhibition of AChE)
IC50: 0.0000029 mM for O-pinacolyl methylphosphonofluoridate (pH 7.4, 37°C); 0.00000338 mM for S-[2-(diisopropylamino)ethyl]-O-ethylmethylphosphonothioate (pH 7.4, 37°C); 0.00000727 mM for O-isopropyl methylphosphonofluoridate (pH 7.4, 37°C)
Source tissue: blood; blood plasma; brain; erythrocyte
pH optimum: 7.4 (assay at)
Temperature optimum: 37 °C (assay at)
Names used: AChE

Bohn, P.; Le Fur, N.; Hagues, G.; Costentin, J.; Torquet, N.; Papamicael, C.; Marsais, F.; Levacher, V. Rational design of central selective acetylcholinesterase inhibitors by means of a bio-oxidisable prodrug strategy (2009), Org. Biomol. Chem., 7, 2612-2618.
Organisms: Homo sapiens
Inhibitors (-): 1-methyl-3-(methylcarbamoyl)-1,4-dihydroquinolin-5-yl dimethylcarbamate; 1-methyl-3-(morpholin-4-ylcarbonyl)-1,4-dihydroquinolin-5-yl dimethylcarbamate; 3-(dimethylcarbamoyl)-1-methyl-1,4-dihydroquinolin-5-yl dimethylcarbamate; 3-(dimethylcarbamoyl)-5-[(dimethylcarbamoyl)oxy]-1-methylquinolinium; 5-[(dimethylcarbamoyl)oxy]-1-methyl-3-(methylcarbamoyl)quinolinium; 5-[(dimethylcarbamoyl)oxy]-1-methyl-3-(morpholin-4-ylcarbonyl)quinolinium; 5-[(dimethylcarbamoyl)oxy]-3-(ethoxycarbonyl)-1-methylquinolinium; 5-[(dimethylcarbamoyl)oxy]-3-(methoxycarbonyl)-1-methylquinolinium; 5-[(ethylcarbamoyl)oxy]-3-(methoxycarbonyl)-1-methylquinolinium; 7-[(dimethylcarbamoyl)oxy]-3-(ethoxycarbonyl)-1-methylquinolinium; donepezil; ethyl 5-[(dimethylcarbamoyl)oxy]-1-methyl-1,4-dihydroquinoline-3-carboxylate; ethyl 7-[(dimethylcarbamoyl)oxy]-1-methyl-1,4-dihydroquinoline-3-carboxylate; galanthamine; methyl 5-[(dimethylcarbamoyl)oxy]-1-methyl-1,4-dihydroquinoline-3-carboxylate; methyl 5-[(ethylcarbamoyl)oxy]-1-methyl-1,4-dihydroquinoline-3-carboxylate; synthesis of a set of 1,4-dihydroquinolines and their corresponding quinolinium salts as potential enzyme inhibitors, overview. All reduced forms are unable to exhibit any anticholinesterase activity, while most of the quinolinium salts display high AChE inhibitory activity with IC50 values ranging from 0.006 mM to 7 nM. Design of a bio-oxidisable prodrug for central selective AChE inhibitory activity; rivastigmine
IC50: 0.000007 mM for 5-[(dimethylcarbamoyl)oxy]-3-(ethoxycarbonyl)-1-methylquinolinium; 0.000015 mM for 3-(dimethylcarbamoyl)-5-[(dimethylcarbamoyl)oxy]-1-methylquinolinium; 0.000029 mM for 5-[(dimethylcarbamoyl)oxy]-1-methyl-3-(methylcarbamoyl)quinolinium; 0.00005 mM for donepezil; 0.00011 mM for 5-[(dimethylcarbamoyl)oxy]-3-(methoxycarbonyl)-1-methylquinolinium; 0.0005 mM for 7-[(dimethylcarbamoyl)oxy]-3-(ethoxycarbonyl)-1-methylquinolinium; 0.00086 mM for 5-[(dimethylcarbamoyl)oxy]-1-methyl-3-(morpholin-4-ylcarbonyl)quinolinium; 0.006 mM for 5-[(ethylcarbamoyl)oxy]-3-(methoxycarbonyl)-1-methylquinolinium; 1 mM for methyl 5-[(dimethylcarbamoyl)oxy]-1-methyl-1,4-dihydroquinoline-3-carboxylate (above); 1 mM for methyl 5-[(ethylcarbamoyl)oxy]-1-methyl-1,4-dihydroquinoline-3-carboxylate (above); 1 mM for ethyl 5-[(dimethylcarbamoyl)oxy]-1-methyl-1,4-dihydroquinoline-3-carboxylate (above); 1 mM for ethyl 7-[(dimethylcarbamoyl)oxy]-1-methyl-1,4-dihydroquinoline-3-carboxylate (above); 1 mM for 1-methyl-3-(morpholin-4-ylcarbonyl)-1,4-dihydroquinolin-5-yl dimethylcarbamate (above); 1 mM for 3-(dimethylcarbamoyl)-1-methyl-1,4-dihydroquinolin-5-yl dimethylcarbamate (above); 1 mM for 1-methyl-3-(methylcarbamoyl)-1,4-dihydroquinolin-5-yl dimethylcarbamate (above)
Names used: AChE

Peng, L.; Zhang, G.; Zhang, D.; Xiang, J.; Zhao, R.; Wang, Y.; Zhu, D. A fluorescence turn-on ensemble for acetylcholinesterase activity assay and inhibitor screening (2009), Org. Lett., 11, 4014-4017.
Organisms: Homo sapiens
Natural substrates and products: acetylcholine + H2O -> acetate + choline
Substrates and products: acetylthiocholine iodide + H2O -> acetate + thiocholine iodide; the ensemble of compound 1 and compound 2 can be used for the AChE activity assay and the inhibitor-screening by making use of the aggregation-induced emission feature of tetraphenyl ethylene compounds, method development, overview
Inhibitors (-): 1-dodecyl-1H-pyrrole-2,5-dione; 2,2'-[[(E)-1,2-diphenylethene-1,2-diyl]bis(benzene-4,1-diyloxy)]diethanesulfonate; donepezil; the ensemble of compounds 1 and 2 can be used for the AChE activity assay and the inhibitor-screening by making use of the aggregation-induced emission feature of tetraphenyl ethylene compounds, method development, overview; neostigmine; tacrine
IC50: 0.0000064 mM for donepezil (pH 7.3); 0.0000118 mM for tacrine (pH 7.3); 0.0000503 mM for neostigmine (pH 7.3)
Function: malfunction (Alzheimer's disease, a neurodegenerative disease characterized by a low concentration of acetylcholine in the hippocampus and cortex, is the leading cause of dementia among older people); physiological function (hydrolysis of acetylcholine by acetylcholinesterase is a key process for the regulation of the neutral response system)
Source tissue: brain; brain cortex; hippocampus
pH optimum: 7.3 (assay at)
Names used: AChE

Halldorsdottir, E.S.; Jaroszewski, J.W.; Olafsdottir, E.S. Acetylcholinesterase inhibitory activity of lycopodane-type alkaloids from the Icelandic Lycopodium annotinum ssp. alpestre (2010), Phytochemistry, 71, 149-157.
Organisms: Electrophorus electricus
Inhibitors (-): acrifoline (isolated from ethanolic extracts of Lycopodium annotinum ssp. alpestre); anhydrolycodoline (isolated from ethanolic extracts of Lycopodium annotinum ssp. alpestre); annotine (isolated from ethanolic extracts of Lycopodium annotinum ssp. alpestre); annotine N-oxide (isolated from ethanolic extracts of Lycopodium annotinum ssp. alpestre); annotinine (isolated from ethanolic extracts of Lycopodium annotinum ssp. alpestre); gnidioidine (isolated from ethanolic extracts of Lycopodium annotinum ssp. alpestre); lannotinidine D (isolated from ethanolic extracts of Lycopodium annotinum ssp. alpestre); lycodoline (isolated from ethanolic extracts of Lycopodium annotinum ssp. alpestre); lycofoline (isolated from ethanolic extracts of Lycopodium annotinum ssp. alpestre); lycoposerramine M (isolated from ethanolic extracts of Lycopodium annotinum ssp. alpestre); isolation of acetylcholinesterase inhibitory activity of lycopodane-type alkaloids from the Icelandic Lycopodium annotinum ssp. alpestre, NMR structure determination, and molecular modelling of interactions of the alkaloids with the enzyme, overview; physostigmine
IC50: 0.00084 mM for physostigmine; 0.191 mM for anhydrolycodoline; 0.404 mM for annotine N-oxide; 0.6 mM for lycofoline; 0.86 mM for annotine; 1.625 mM for acrifoline; 1.72 mM for gnidioidine; 2 mM for annotinine (above); 2 mM for lycodoline (above); 2 mM for lycoposerramine M (above)
Source tissue: commercial preparation
Names used: AChE

BRENDA reference 710250
Organisms: Electrophorus electricus, Rattus norvegicus
Protein: male Wistar rats [Rattus norvegicus]
Natural substrates and products: acetylthiocholine + H2O -> acetate + thiocholine [Rattus norvegicus, Electrophorus electricus]
Inhibitors (-): no inhibition and blockade of muscarinic receptors by serpentine precursor ajmaline at 0.08 mM, weak by catharanthine at over 0.01 mM, but both compounds inhibit nicotinic receptors in a reversible but non-competitive manner, a more potent nicotinic antagonist is tubocurarine [Rattus norvegicus]; physostigmine [Electrophorus electricus, Rattus norvegicus]; serpentine (isolated from aqueous extracts of Catharanthus roseus roots) [Electrophorus electricus]; serpentine (isolated from aqueous extracts of Catharanthus roseus roots, competitive blockade of muscarinic receptors with high efficiency) [Rattus norvegicus]
IC50: 0.000775 mM for serpentine [Electrophorus electricus]; 0.00645 mM for physostigmine [Electrophorus electricus]
Source tissue: commercial preparation [Electrophorus electricus]
pH optimum: 8 (assay at) [Electrophorus electricus]
Names used: AChE [Rattus norvegicus, Electrophorus electricus]

Carpinella, M.C.; Andrione, D.G.; Ruiz, G.; Palacios, S.M. Screening for acetylcholinesterase inhibitory activity in plant extracts from Argentina (2010), Phytother. Res., 24, 259-263.
Organisms: Electrophorus electricus
Protein: type VI-S enzyme
Inhibitors (-): extracts of Achyrocline tomentosa, Eupatorium viscidum, Ruprechtia apetala, Trichocline reptans, and Zanthoxylum coco present strong inhibition of AChE, higher than 80% at 1 mg/mL. The extracts from Ruprechtia apetala and Trichocline reptans are the most potent, showing complete inhibition of the enzyme with IC50 values 0.0779 and 0.1118 mg/mL, respectively, overview. Acetylcholinesterase inhibitory activity of organic and aqueous fractions obtained from extracts of diverse other plants of central Argentina, overview. IC50 value of Achyrocline tomentosa extract is 0.485 mg/ml, of Eupatorium viscidum is 0.479 mg/ml, and 0.158 mg/ml for extract of Zanthoxylum coco; physostigmine (92.5% inhibition, IC50 is 0.0028 mg/ml)
IC50: for physostigmine (0.0028 mg/ml)
Source tissue: commercial preparation
Names used: AChE

Kumar, N.S.; Mukherjee, P.K.; Bhadra, S.; Saha, B.P.; Pal, B.C. Acetylcholinesterase inhibitory potential of a carbazole alkaloid, mahanimbine, from Murraya koenigii (2010), Phytother. Res., 24, 629-631.
Organisms: Bos taurus
Inhibitors (-): mahanimbine (i.e. 3, 5-dimethyl-3-(4-methylpent-3-enyl)-11H-pyrano [5,6-a] carbazole, IC50 is 0.03 g/ml, isolated from the petroleum ether extract of the leaves of Murraya koenigii, an Indian medical plant)
Source tissue: erythrocyte
Names used: AChE

Gurovic, M.S.; Castro, M.J.; Richmond, V.; Faraoni, M.B.; Maier, M.S.; Murray, A.P. Triterpenoids with acetylcholinesterase inhibition from Chuquiraga erinacea D. Don. subsp. erinacea (Asteraceae) (2009), Planta Med., 76, 607-610.
Organisms: Homo sapiens
Inhibitors (-): alpha-amyrin (a pentacyclic triterpene, isolated the ethanolic extract of Chuquiraga erinacea D. Don. subsp. erinacea leaves as a mixture of alpha- and beta amyrin); beta-amyrin (a pentacyclic triterpene, isolated the ethanolic extract of Chuquiraga erinacea D. Don. subsp. erinacea leaves as a mixture of alpha- and beta amyrin); calenduladiol (a pentacyclic triterpene, isolated the ethanolic extract of Chuquiraga erinacea D. Don. subsp. erinacea leaves. 31.2% inhibition at 0.5 mM); disodium calenduladiol disulfate (a semisynthetic derivative of calenduladiol, elicits higher AChE inhibition than this with 94.1% inhibition at 0.5 mM); faradiol (a pentacyclic triterpene, isolated the ethanolic extract of Chuquiraga erinacea D. Don. subsp. erinacea leaves); heliantriol B2 (a pentacyclic triterpene, isolated the ethanolic extract of Chuquiraga erinacea D. Don. subsp. erinacea leaves); lupeol (a pentacyclic triterpene, isolated the ethanolic extract of Chuquiraga erinacea D. Don. subsp. erinacea leaves); no inhibition by pseudotaraxasterol and taraxasterol from the ethanolic extract of Chuquiraga erinacea D. Don. subsp. erinacea leaves
IC50: 0.19 mM for disodium calenduladiol disulfate
Names used: AChE

BRENDA reference 710373
Organisms: Homo sapiens, Schizaphis graminum
Protein: greenbug aphid [Schizaphis graminum]
Inhibitors (-): poor inhibition of 0-2% by N,N,N-trimethyl-17-(methylsulfonylthio)heptadecan-1-aminium bromide, i.e. AMTS17, N,N,N-trimethyl-18-(methylsulfonylthio)octadecan-1-aminium bromide, i.e. AMTS18, N,N,N-trimethyl-19-(methylsulfonylthio)nonadecan-1-aminium bromide, i.e. AMTS19, and N,N,N-trimethyl-20-(methylsulfonylthio)eicosan-1-aminiumbromide, i.e. i.e. AMTS20 [Homo sapiens]; N,N,N-trimethyl-10-(methylsulfonylthio)decan-1-aminium bromide (i.e. AMTS10, causes a degree of apparently irreversible of the AChE activity in erythrocytes) [Homo sapiens]; N,N,N-trimethyl-10-(methylsulfonylthio)decan-1-aminium bromide (i.e. AMTS10, irreversibly inhibits over 87% of the AChE activity in greenbug extracts) [Schizaphis graminum]; N,N,N-trimethyl-11-(methylsulfonylthio)undecan-1-aminium bromide (i.e. AMTS11, causes a degree of apparently irreversible of the AChE activity in erythrocytes) [Homo sapiens]; N,N,N-trimethyl-11-(methylsulfonylthio)undecan-1-aminium bromide (i.e. AMTS11, irreversibly inhibits over 87% of the AChE activity in greenbug extracts) [Schizaphis graminum]; N,N,N-trimethyl-12-(methylsulfonylthio)dodecan-1-aminium bromide (i.e. AMTS12, causes a degree of apparently irreversible of the AChE activity in erythrocytes) [Homo sapiens]; N,N,N-trimethyl-12-(methylsulfonylthio)dodecan-1-aminium bromide (i.e. AMTS12, irreversibly inhibits over 87% of the AChE activity in greenbug extracts) [Schizaphis graminum]; N,N,N-trimethyl-13-(methylsulfonylthio)tridecan-1-aminium bromide (i.e. AMTS13, causes a degree of apparently irreversible of the AChE activity in erythrocytes. AMTS13 at 0.006 mM leads to 43% inhibition after 1 h, 70% after 6 h, and 78% after 16 h) [Homo sapiens]; N,N,N-trimethyl-13-(methylsulfonylthio)tridecan-1-aminium bromide (i.e. AMTS13, irreversibly inhibits over 87% of the AChE activity in greenbug extracts) [Schizaphis graminum]; N,N,N-trimethyl-14-(methylsulfonylthio)tetradecan-1-aminium bromide (i.e. AMTS14, causes a degree of apparently irreversible of the AChE activity in erythrocytes) [Homo sapiens]; N,N,N-trimethyl-14-(methylsulfonylthio)tetradecan-1-aminium bromide (i.e. AMTS14, irreversibly inhibits over 87% of the AChE activity in greenbug extracts) [Schizaphis graminum]; N,N,N-trimethyl-15-(methylsulfonylthio)pentadecan-1-aminium bromide (i.e. AMTS15, causes a degree of apparently irreversible of the AChE activity in erythrocytes) [Homo sapiens]; N,N,N-trimethyl-15-(methylsulfonylthio)pentadecan-1-aminium bromide (i.e. AMTS15, irreversibly inhibits over 87% of the AChE activity in greenbug extracts) [Schizaphis graminum]; N,N,N-trimethyl-16-(methylsulfonylthio)hexadecan-1-aminium bromide (i.e. AMTS16, causes a degree of apparently irreversible of the AChE activity in erythrocytes) [Homo sapiens]; N,N,N-trimethyl-16-(methylsulfonylthio)hexadecan-1-aminium bromide (i.e. AMTS16, irreversibly inhibits over 87% of the AChE activity in greenbug extracts) [Schizaphis graminum]; N,N,N-trimethyl-17-(methylsulfonylthio)heptadecan-1-aminium bromide (i.e. AMTS17, irreversibly inhibits 99% of the AChE activity in greenbug extracts, AChE species-selectivity) [Schizaphis graminum]; N,N,N-trimethyl-18-(methylsulfonylthio)octadecan-1-aminium bromide (i.e. AMTS18, irreversibly inhibits 99% of the AChE activity in greenbug extracts, AChE species-selectivity) [Schizaphis graminum]; N,N,N-trimethyl-19-(methylsulfonylthio)nonadecan-1-aminium bromide (i.e. AMTS19, irreversibly inhibits 99% of the AChE activity in greenbug extracts, AChE species-selectivity) [Schizaphis graminum]; N,N,N-trimethyl-20-(methylsulfonylthio)eicosan-1-aminiumbromi de (i.e. AMTS20, irreversibly inhibits 99% of the AChE activity in greenbug extracts, AChE species-selectivity) [Schizaphis graminum]; N,N,N-trimethyl-7-(methylsulfonylthio)heptan-1-aminium bromide (i.e. AMTS7, causes weak and purely reversible inhibition of AChE activity in erythrocytes) [Homo sapiens]; N,N,N-trimethyl-7-(methylsulfonylthio)heptan-1-aminium bromide (i.e. AMTS7, irreversibly inhibits over 87% of the AChE activity in greenbug extracts) [Schizaphis graminum]
Inhibitors (-): N,N,N-trimethyl-8-(methylsulfonylthio)octan-1-aminium bromide (i.e. AMTS8, causes weak and purely reversible inhibition of AChE activity in erythrocytes) [Homo sapiens]; N,N,N-trimethyl-8-(methylsulfonylthio)octan-1-aminium bromide (i.e. AMTS8, irreversibly inhibits over 87% of the AChE activity in greenbug extracts) [Schizaphis graminum]; N,N,N-trimethyl-9-(methylsulfonylthio)nonan-1-aminium bromide (i.e. AMTS9, causes weak and purely reversible inhibition of AChE activity in erythrocytes) [Homo sapiens]; N,N,N-trimethyl-9-(methylsulfonylthio)nonan-1-aminium bromide (i.e. AMTS9, irreversibly inhibits over 87% of the AChE activity in greenbug extracts) [Schizaphis graminum]
Source tissue: erythrocyte [Homo sapiens]
pH optimum: 7.4 (assay at) [Homo sapiens, Schizaphis graminum]
Temperature optimum: 37 °C (assay at) [Homo sapiens, Schizaphis graminum]
Purification: native enzyme from greenbug aphids [Homo sapiens, Schizaphis graminum]
Names used: AChE [Homo sapiens, Schizaphis graminum]

Ibrahim, F.; Guillaume, Y.C.; Thomassin, M.; Andre, C. Magnesium effect on the acetylcholinesterase inhibition mechanism: a molecular chromatographic approach (2009), Talanta, 79, 804-809.
Organisms: Electrophorus electricus
Metals and ions: Mg2+ (ameliorates inhibitory effects of AChE inhibitors)
Inhibitors (-): donepezil; galanthamine; huperzine A; Mg2+ ameliorates inhibitory effects of AChE inhibitors; physostigmine; tacrine
Source tissue: commercial preparation
Variants: covalent AChE immobilization on chromatographic resin aminopropyl silica using glutaraldehyde, evaluation of enzyme inhibition in presence and absence of Mg2+, overview. Method evaluation, overview
Names used: AChE

Worek, F.; Herkert, N.M.; Koller, M.; Aurbek, N.; Thiermann, H. Interaction of pentylsarin analogues with human acetylcholinesterase: a kinetic study (2009), Toxicol. Lett., 187, 119-123.
Organisms: Homo sapiens
Substrates and products: acetylthiocholine + H2O -> acetate + thiocholine
Inhibitors (-): iso-pentylsarin; pentylsarin derivative inhibitors, structure-activity relationship and inhibition kinetics, overview; n-pentylsarin; neo-pentylsarin; sec-pentylsarin
Source tissue: erythrocyte
Temperature optimum: 37 assay at
Names used: AChE
pH Optimum: 7.4 assay at
Ki (mM): rate constants for the inhibition of human erythrocyte AChE by four pentylsarin compounds (ki), for the spontaneous dealkylation (aging, ka) and reactivation (ks) of inhibited AChE as well as for the oximeinduced reactivation of inhibited AChE by obidoxime and HI 6 reflected by the dissociation constant (KD) and the reactivity constant (kr), overview

Tenberken, O.; Thiermann, H.; Worek, F.; Reiter, G. Chromatographic preparation and kinetic analysis of interactions between tabun enantiomers and acetylcholinesterase (2010), Toxicol. Lett., 195, 142-146.
Organisms: Homo sapiens, Sus scrofa
Natural substrates and products: acetylthiocholine + H2O -> acetate + thiocholine [Homo sapiens, Sus scrofa]
Inhibitors (-): (+)-tabun [Homo sapiens, Sus scrofa]; (-)-tabun [Homo sapiens, Sus scrofa]; semi-preparative isolation of the tabun enantiomers, and analysis of inhibitory potential and kinetics, overview. Reactivation kinetics of tabun-inhibited AChE with obidoxime, overview. Aging of tabun-inhibited human AChE, kinetics are similar for the tabun enantiomers, overview [Homo sapiens]; semi-preparative isolation of the tabun enantiomers, and analysis of inhibitory potential and kinetics, overview. Reactivation kinetics of tabun-inhibited AChE with obidoxime, overview [Sus scrofa]
Ki: inhibition kinetics [Homo sapiens, Sus scrofa]
Source tissue: erythrocyte [Homo sapiens, Sus scrofa]
pH optimum: 7.4 (assay at) [Homo sapiens, Sus scrofa]
Temperature optimum: 37 °C (assay at) [Homo sapiens, Sus scrofa]
Names used: AChE [Homo sapiens, Sus scrofa]

Alarcon, J.; Astudillo, L.; Gutierrez, M. Inhibition of acetylcholinesterase activity by dihydro-beta-agarofuran sesquiterpenes isolated from Chilean Celastraceae (2009), Z. Naturforsch. C, 63, 853-856.
Organisms: Bos taurus
Natural substrates and products: acetylcholine + H2O -> acetate + choline
Inhibitors (-): 1alpha,2alpha,6beta, 8alpha,15-pentaacetoxy-9beta-benzoyloxy-beta-agarofuran; 1alpha,2alpha,6beta,8alpha-tetraacetoxy-9beta-benzoyloxy-15-hydroxy-beta-agarofuran; 1alpha,2alpha,6beta-triacetoxy-9beta-benzoyloxy-15-hydroxy-beta-agarofuran; 1alpha,2alpha,6beta-triacetoxy-9beta-benzoyloxy-8alpha,15-dihydroxy-beta-agarofuran; 1alpha,6beta,8alpha-triacetoxy-9beta-furoyloxy-beta-agarofuran (IC50 is 0.0029 mg/ml); 1alpha-acetoxy-6beta,9beta-difuroyloxy-4beta-hydroxy-beta-agarofuran; 6beta,8alpha-diacetoxy-9beta-furoyloxy-1alpha-hydroxy-beta-agarofuran; galanthamine; inhibitory potency of sesquiterpenoids with dihydroagarofuran skeleton, isolated from methanolic extracts of stems, leaves, and seeds of Maytenus disticha, collected in Chillan, Chile, NMR structure determination, overview
IC50: 0.1 mM for galanthamine (pH 7.6, 22°C); 0.12 mM for 1alpha,2alpha,6beta,8alpha-tetraacetoxy-9beta-benzoyloxy-15-hydroxy-beta-agarofuran (pH 7.6, 22°C); 0.26 mM for 1alpha,2alpha,6beta-triacetoxy-9beta-benzoyloxy-15-hydroxy-beta-agarofuran (pH 7.6, 22°C); 0.33 mM for 1alpha,2alpha,6beta, 8alpha,15-pentaacetoxy-9beta-benzoyloxy-beta-agarofuran (pH 7.6, 22°C); 0.4 mM for 1alpha,2alpha,6beta-triacetoxy-9beta-benzoyloxy-8alpha,15-dihydroxy-beta-agarofuran (pH 7.6, 22°C); 0.74 mM for 1alpha-acetoxy-6beta,9beta-difuroyloxy-4beta-hydroxy-beta-agarofuran (pH 7.6, 22°C); 0.74 mM for 6beta,8alpha-diacetoxy-9beta-furoyloxy-1alpha-hydroxy-beta-agarofuran (pH 7.6, 22°C)
Source tissue: erythrocyte
pH optimum: 7.6 (assay at)
Temperature optimum: 22 °C (assay at room temperature)
Names used: AChE

Askar, K.A.; Kudi, A.C.; Moody, A.J. Purification of soluble acetylcholinesterase from sheep liver by affinity chromatography (2011), Appl. Biochem. Biotechnol., 165, 336-346.
Organisms: Ovis aries
Substrates and products: acetylcholine + H2O -> choline + acetate
Inhibitors (-): edrophonium
Specific activity: 21 µmol/min/mg (after 842fold purification, pH and temperature not specified in the publication)
Function: physiological function (AChE is a pivotal enzyme in the cholinergic nervous system. Its primary function is to catalyze hydrolysis of released acetylcholine and thus maintain homeostasis of this neurotransmitter in the central and peripheral nervous systems)
Localisation: soluble
Source tissue: liver
Subunits: homotetramer (4 * 67040, calculated from SDS-PAGE)
Molecular weight: 67040 Da (4 * 67040, calculated from SDS-PAGE); 201500 Da (gel filtration)
Purification: concanavalin A-Sepharose 4B column chromatography and edrophonium-Sepharose 6B column chromatography
Names used: acetylcholine acetylhydrolase; AChE

Wille, T.; Thiermann, H.; Worek, F. Effect of different buffers on kinetic properties of human acetylcholinesterase and the interaction with organophosphates and oximes (2011), Arch. Toxicol., 85, 193-198.
Organisms: Homo sapiens
Substrates and products: acetylcholine + H2O -> choline + acetate
Inhibitors (-): paraoxon-ethyl; sarin; soman; VX (nerve agent)
KM: 0.0714 mM for Acetylcholine (in 0.1 M MOPS buffer (pH 7.4), at 37°C); 0.0982 mM for Acetylcholine (in 0.1 M phosphate buffer (pH 7.4), at 37°C); 0.1 mM for Acetylcholine (in 0.1 M Tyrode buffer (pH 7.4), at 37°C); 0.1215 mM for Acetylcholine (in 0.1 M Tris buffer (pH 7.4), at 37°C)
Source tissue: erythrocyte
Stability: compared to phosphate buffer, the inhibition and reactivation kinetics of human erythrocyte AChE are markedly changed by Tris and in part by MOPS, whereas Tyrode buffer shows similar results to phosphate buffer (0.1 M each)
Names used: AChE

Wille, T.; Ekstroem, F.; Lee, J.C.; Pang, Y.P.; Thiermann, H.; Worek, F. Kinetic analysis of interactions between alkylene-linked bis-pyridiniumaldoximes and human acetylcholinesterases inhibited by various organophosphorus compounds (2010), Biochem. Pharmacol., 80, 941-946.
Organisms: Homo sapiens
Substrates and products: acetylcholine + H2O -> choline + acetate
Inhibitors (-): 1,1'-heptane-1,7-diylbis{2-[(E)-(hydroxyimino)methyl]pyridinium} reversible inhibition, 0.000385 mM reduces the activity to 76%; reversible inhibition, reduces the activity to 89% and 44% at concentrations of 0.0000385 mM and 0.000385 mM, respectively; 1,1'-nonane-1,9-diylbis{2-[(E)-(hydroxyimino)methyl]pyridinium} reversible inhibition, enzyme activity is inhibited to 64% and 15% at 0.0000385 mM and 0.000385 mM, respectively; cyclosarin; paraoxon-ethyl; sarin; Tabun; VX (nerve agent)
Source tissue: erythrocyte
Names used: AChE

BRENDA reference 714701
Organisms: Homo sapiens
Substrates and products: 3-(acetamido)-N,N,N-trimethylanilinium + H2O -> ? (slow hydrolysis); acetylcholine + H2O -> choline + acetate (fast hydrolysis); acetylthiocholine + H2O -> thiocholine + acetate (fast hydrolysis); carbachol + H2O -> ? (slow hydrolysis)
Inhibitors (-): edrophonium (the inhibitor binds specifically to the A-site of the enzyme); propidium (the inhibitor binds specifically to the P-site of the enzyme); thioflavin T (the P-site-specific ligand inhibits the hydrolysis of the rapidly hydrolyzed substrate acetylthiocholine but fails to show any inhibition of the slowly hydrolyzed substrates 3-(acetamido)-N,N,N-trimethylanilinium and carbachol)
Cloning: expressed in Drosophila S2 cells
Names used: AChE

Wong, K.K.; Ngo, J.C.; Liu, S.; Lin, H.Q.; Hu, C.; Shaw, P.C.; Wan, D.C. Interaction study of two diterpenes, cryptotanshinone and dihydrotanshinone, to human acetylcholinesterase and butyrylcholinesterase by molecular docking and kinetic analysis (2010), Chem. Biol. Interact., 187, 335-339.
Organisms: Homo sapiens
Protein: ACHE (P22303)
Inhibitors (-): cryptotanshinone (mixed non-competitive inhibitor); dihydrotanshinone (mixed non-competitive inhibitor)
Ki: 0.00064 mM for dihydrotanshinone (pH and temperature not specified in the publication); 0.00673 mM for cryptotanshinone (pH and temperature not specified in the publication)
IC50: 0.00089 mM for dihydrotanshinone (pH and temperature not specified in the publication); 0.00467 mM for cryptotanshinone (pH and temperature not specified in the publication)
Names used: AChE

BRENDA reference 714851
Organisms: Colossoma macropomum
Protein: tambaqui
Substrates and products: acetylthiocholine + H2O -> thiocholine + acetate
Inhibitors (-): Carbaryl; carbofuran; chlorpyrifos; dichlorvos; diazinon and temephos do not inhibit the enzyme; tetraethyl diphosphate
IC50: 0.00004 mM for dichlorvos (in 0.5 mM Tris-HCl buffer, pH 7.4, at 22°C); 0.00092 mM for carbofuran (in 0.5 mM Tris-HCl buffer, pH 7.4, at 22°C); 0.0037 mM for tetraethyl diphosphate (in 0.5 mM Tris-HCl buffer, pH 7.4, at 22°C); 0.0076 mM for chlorpyrifos (in 0.5 mM Tris-HCl buffer, pH 7.4, at 22°C); 0.0338 mM for Carbaryl (in 0.5 mM Tris-HCl buffer, pH 7.4, at 22°C)
KM: 0.434 mM for acetylthiocholine (in 0.5 mM Tris-HCl buffer, pH 7.4, at 22°C)
Source tissue: brain (juvenile brain)
pH optimum: 7-8
Temperature optimum: 45 °C
Thermal stability: 50 °C (the enzyme retains approximately 70% of activity after incubation at 50°C for 30 min)
Application: AChE from the juvenile Colossoma macropomum brain can be used as an alternative biocomponent of organophosphorus and carbamate biosensors in routine pesticide screening in the environment
Names used: AChE

Singh, S.; Kumar, V.; Thakur, S.; Banerjee, B.D.; Chandna, S.; Rautela, R.S.; Grover, S.S.; Rawat, D.S.; Pasha, S.T.; Jain, S.K.; Ichhpujani, R.L.; Rai, A. DNA damage and cholinesterase activity in occupational workers exposed to pesticides (2011), Environ. Toxicol. Pharmacol., 31, 278-285.
Organisms: Homo sapiens
Substrates and products: acetylthiocholine + H2O -> thiocholine + acetate
Expression: in erythrocytes from occupational workers exposed to mixture of the pesticides pirimiphosmethyl, chlorpyrifos, temephos and malathion, AChE activity is significantly decreased (down-regulated)
Source tissue: erythrocyte
Names used: AChE